Caption: A truncated fatty acid synthesis pathway depicting the roles of the enzymes described in this study. The fatty acid desaturase 2 (FAD2), fatty acid elongase (FAE1), and fatty acyl-ACP thioesterase B (FATB) enzymes are in bold. In short, FATB is an acyl–acyl carrier protein thioesterase which primarily hydrolyzes saturated acyl-ACPs before the export of the fatty acid. 18:1Δ9, which is synthesized by other enzymes, can be either elongated by FAE1 or desaturated by FAD2.
Paper: Modification of Seed Oil Composition in Arabidopsis by Artificial microRNA-Mediated Gene Silencing. Srinivas Belide, et al. Front Plant Sci. 2012;3:168. PMC3408671, F2
Pathway figure: A truncated fatty acid synthesis pathway depicting the roles of the enzymes described in this study
